EC 1.6.2.2: cytochrome-b5 reductase (BRENDA) (part 6 of 6)

Protein in Propsilocerus akamusi: studied in [Maeda 2015]
Natural substrates and products in Propsilocerus akamusi: NADH + ferricytochrome b5 -> NAD+ + H+ + ferrocytochrome b5 [Maeda 2015]
Substrates and products in Propsilocerus akamusi: NADH + ferricyanide -> NAD+ + H+ + ferrocyanide [Maeda 2015]; NADH + oxidized 2,6-dichlorophenolindophenol -> NAD+ + H+ + reduced 2,6-dichlorophenolindophenol [Maeda 2015]
Cofactors in Propsilocerus akamusi: FAD [Maeda 2015]
Inhibitors (-) in Propsilocerus akamusi: benzoate (complete inhibition at 1 mM) [Maeda 2015]; Ca2+ (23.5% residual activity at 1 mM) [Maeda 2015]; dithiothreitol (80% residual activity at 1 mM) [Maeda 2015]; iodoacetamide (23.5% residual activity at 1 mM) [Maeda 2015]; iodoacetate (27.3% residual activity at 1 mM) [Maeda 2015]; the enzyme is not inhibited by Mg2+, Mn2+, or EDTA [Maeda 2015]; NaCN (91.4% residual activity at 1 mM) [Maeda 2015]; p-hydroxymercuribenzoate (complete inhibition at 1 mM) [Maeda 2015]
KM in Propsilocerus akamusi: 0.328 mM for oxidized 2,6-dichlorophenolindophenol (at pH 6.4 and 25°C) [Maeda 2015]; 0.345 mM for ferricyanide (at pH 6.4 and 25°C) [Maeda 2015]
Source tissue in Propsilocerus akamusi: larva [Maeda 2015]
Subunits in Propsilocerus akamusi: monomer (1 * 37000, SDS-PAGE) [Maeda 2015]
Molecular weight in Propsilocerus akamusi: 33200 Da (gel filtration) [Maeda 2015]
pH optimum in Propsilocerus akamusi: 6.4 (the enzyme shows two peaks of activity at pH 6.4 and 8.2) [Maeda 2015]; 8.2 (the enzyme shows two peaks of activity at pH 6.4 and 8.2) [Maeda 2015]
Temperature optimum in Propsilocerus akamusi: 25 °C [Maeda 2015]
Purification in Propsilocerus akamusi: DEAE-cellulose column chromatography, Toyopearl butyl column chromatography, and Sephacryl S200 gel filtration [Maeda 2015]
Names used in Propsilocerus akamusi: NADH-b5R [Maeda 2015]; NADH-cytochrome b5 reductase [Maeda 2015]

Protein in Canis lupus familiaris: studied in [Roma 2006, Saleh 2012]
Natural substrates and products in Canis lupus familiaris: 2 ferricytochrome b5 + NADH -> 2 ferrocytochrome b5 + NAD+ + H+ [Saleh 2012]
Substrates and products in Canis lupus familiaris: 2 ferricyanide + NADH -> 2 ferrocyanide + NAD+ + H+ [Roma 2006]; 2 ferricytochrome b5 + NADH -> 2 ferrocytochrome b5 + NAD+ + H+ [Roma 2006]
Cofactors in Canis lupus familiaris: NADH (marked preference for NADH versus NADPH) [Roma 2006]; NADPH (marked preference for NADH versus NADPH) [Roma 2006]; NADH (dependent on) [Saleh 2012]
KM in Canis lupus familiaris: 0.007 mM for NADH (pH 7.0, 25°C) [Roma 2006]; 0.008 mM for ferricyanide (pH 7.0, 25°C) [Roma 2006]; 0.012 mM for ferrocytochrome b5 (pH 7.0, 25°C) [Roma 2006]
kcat in Canis lupus familiaris: 600 s-1 for ferrocytochrome b5 (pH 7.0, 25°C) [Roma 2006]; 767 s-1 for ferricyanide (pH 7.0, 25°C) [Roma 2006]
Specific activity in Canis lupus familiaris: 14.9 µmol/min/mg (pH 7.0, 25°C, substrate ferricyanide) [Roma 2006]; enzyme activity in erythrocytes of mammalian enzymes and rainbow trout, overview [Saleh 2012]
Source tissue in Canis lupus familiaris: erythrocyte [Saleh 2012]
Variants in Canis lupus familiaris: expression of histidine-tagged variant of the soluble, catalytic diaphorase domain, comprising residues I33 to F300. Fragment retains both NADH:ferricyanide reductase and NADH:cytochrome b5 reductase activities [Roma 2006]
Subunits in Canis lupus familiaris: x * 31365, mass spectrometry of histidine-tagged variant of the soluble, catalytic diaphorase domain, comprising residues I33 to F300 [Roma 2006]
Molecular weight in Canis lupus familiaris: 31365 Da (x * 31365, mass spectrometry of histidine-tagged variant of the soluble, catalytic diaphorase domain, comprising residues I33 to F300) [Roma 2006]
Names used in Canis lupus familiaris: cb5r [Saleh 2012]; NADH-dependent cytochrome b5 reductase [Saleh 2012]

Protein in Physarum polycephalum: expressed in Escherichia coli [Kim 2007]; b5R (Q1HA49) [Ikegami 2007]
Substrates and products in Physarum polycephalum: 2 ferricytochrome b5 + NADH -> 2 ferrocytochrome b5 + NAD+ + H+ [Ikegami 2007]; 2 ferricytochrome b5 + NADPH -> 2 ferrocytochrome b5 + NADP+ + H+ (with NADPH the enzyme shows about 20% of the activity with NADH) [Ikegami 2007]
Cofactors in Physarum polycephalum: FAD [Ikegami 2007]
KM in Physarum polycephalum: 0.002 mM for NADH [Ikegami 2007]; 0.014 mM for ferricytochrome b5 [Ikegami 2007]
Specific activity in Physarum polycephalum: 48.4 µmol/min/mg [Ikegami 2007]
Subunits in Physarum polycephalum: x * 29000, SDS-PAGE [Ikegami 2007]
Molecular weight in Physarum polycephalum: 29000 Da (x * 29000, SDS-PAGE) [Ikegami 2007]
pH optimum in Physarum polycephalum: 6 (around, recombinant enzyme) [Ikegami 2007]
pI in Physarum polycephalum: 8.9 (calculated from sequence) [Ikegami 2007]
Thermal stability in Physarum polycephalum: 51 °C (denaturation temperature. The difference in the hydrophobic interactions in the Physarum polycephalum and human cyt b5R proteins is the primary factor underlying the lower denaturation temperature of Physarum polycephalum cyt b5R) [Kim 2007]; 40 °C (30 min, less than 10% loss of activity) [Ikegami 2007]; 50 °C (30 min, 30 min, about 80% loss of activity) [Ikegami 2007]; 55 °C (10 min, complete loss of activity) [Ikegami 2007]
Crystal structure in Physarum polycephalum: hanging-drop vapour-diffusion method [Kim 2007]
Purification in Physarum polycephalum: recombinant enzyme [Ikegami 2007]
Names used in Physarum polycephalum: cyt b5R protein [Kim 2007]; NADH-cytochrome b5 reductase [Ikegami 2007]

Protein in Mucor racemosus: A8WEG5 [Setayesh 2009]; studied in [Mirzaei 2010]
Natural substrates and products in Mucor racemosus: 2 ferricytochrome b5 + NADH -> 2 ferrocytochrome b5 + NAD+ + H+ [Mirzaei 2010]
Substrates and products in Mucor racemosus: 2 ferricyanide + NADH -> 2 ferrocyanide + NAD+ + H+ [Setayesh 2009]
Cofactors in Mucor racemosus: FAD [Setayesh 2009, Mirzaei 2010]; NADH [Mirzaei 2010]
KM in Mucor racemosus: 0.013 mM for ferricyanide [Setayesh 2009]
Specific activity in Mucor racemosus: 300 µmol/min/mg [Setayesh 2009]
Subunits in Mucor racemosus: x * 30000, SDS-PAGE [Setayesh 2009]
Molecular weight in Mucor racemosus: 30000 Da (x * 30000, SDS-PAGE) [Setayesh 2009]
pH optimum in Mucor racemosus: 7.5 (no significant difference in the pH range of 6-8) [Setayesh 2009]
Temperature optimum in Mucor racemosus: 40 °C [Setayesh 2009]
Cloning in Mucor racemosus: His-tag [Setayesh 2009]; expressed in Pichia pastoris [Mirzaei 2010]
Names used in Mucor racemosus: NADH-cytochrome b5 reductase [Setayesh 2009]; cb5r [Mirzaei 2010]; NADH cytochrome B5 reductase [Mirzaei 2010]

Protein in Arabidopsis thaliana: gene CBR1 [Wayne 2013]; A0A178US77 [Elahian 2014]
Natural substrates and products in Arabidopsis thaliana: 2 ferricytochrome b5 + NADH -> 2 ferrocytochrome b5 + NAD+ + H+ [Wayne 2013]; NADH + ferricytochrome b5 -> NAD+ + H+ + ferrocytochrome b5 [Elahian 2014]
Substrates and products in Arabidopsis thaliana: NADH + ferricyanide -> NAD+ + H+ + ferrocyanide [Elahian 2014]; NADH + oxidized 2,6-dichlorophenolindophenol -> NAD+ + H+ + reduced 2,6-dichlorophenolindophenol [Elahian 2014]
Cofactors in Arabidopsis thaliana: NADH [Wayne 2013]; FAD [Elahian 2014]
Function in Arabidopsis thaliana: malfunction (the progeny of plants heterozygous for the cbr1-2 allele segregate 6% homozygous mutants, while cbr1-3 and cbr1-4 heterozygotes segregate 1:1 heterozygous:wild-type, indicating a gametophyte defect. Homozygous cbr1-2 seeds are deformed and required Suc for successful germination and seedling establishment. Vegetative growth of cbr1-2 plants was relatively normal, and they produced abundant flowers, but very few seeds. The pollen produced in cbr1-2 anthers is viable, but when germinated on cbr1-2 or wild-type stigmas, most of the resulting pollen tubes do not extend into the transmitting tract, resulting in a very low frequency of fertilization, phenotype, overview) [Wayne 2013]; physiological function (cytochrome b5 reductase encoded by CBR1 is essential for a functional male gametophyte in Arabidopsis thaliana. It provides electrons, via cytochrome b5, for a range of biochemical reactions in cellular metabolism, including for fatty acid desaturation in the endoplasmic reticulum. Cytochrome b5 reductase is not essential during vegetative growth but is required for correct pollen function and seed maturation) [Wayne 2013]
Localisation in Arabidopsis thaliana: endoplasmic reticulum [Wayne 2013]; microsome [Wayne 2013]
Variants in Arabidopsis thaliana: three T-DNA insertional knockout mutants of the gene CBR1 encoding cytochrome b5 reductase showing distorted segregation, with greatly reduced penetrance through the male gametophyte. In fertilization experiments, pollen of cbr1-2 plants germinated on wild-type and cbr1-2 stigmas, but the majority of pollen tubes stopped growing prior to reaching the ovules, leading to severely reduced fertilization and seed set [Wayne 2013]
Purification in Arabidopsis thaliana: DEAE-cellulose column chromatography, DEAE-Sepharose column chromatography, DEAE-Trisacryl column chromatography, agarose-hexane-NAD column chromatography, ADP-agarose column chromatography, 5'-AMP-Sepharose column chromatography, blue-Ultrogel column chromatography, octylamino-Sepharose column chromatography, blue 2-Sepharose column chromatography, Sephadex G-100 gel filtration, 5'-ADP-hexane-agarose column chromatography, hydroxyapatite column chromatography, CM-Sephadex gel filtration, or NAD agarose column chromatography [Elahian 2014]
Names used in Arabidopsis thaliana: cytochrome b5 reductase [Wayne 2013]; NADH:cytochrome b5 reductase [Wayne 2013]; CyB5R [Elahian 2014]

Protein in Pisum sativum: studied in [Jollie 1987]
Substrates and products in Pisum sativum: NADH + ferricyanide <=> NAD+ + H+ + ferrocyanide [Jollie 1987]; NADH + ferricytochrome b5 <=> NAD+ + H+ + ferrocytochrome b5 [Jollie 1987]
Cofactors in Pisum sativum: NADH [Jollie 1987]
Metals and ions in Pisum sativum: rate of reduction depends on ionic strength [Jollie 1987]
KM in Pisum sativum: 0.000007 mM for ferricytochrome b5 [Jollie 1987]
kcat in Pisum sativum: 367 s-1 for ferricyanide [Jollie 1987]
Specific activity in Pisum sativum: 0.18 µmol/min/mg [Jollie 1987]
Localisation in Pisum sativum: endoplasmic reticulum [Jollie 1987]
Source tissue in Pisum sativum: seedling [Jollie 1987]
Subunits in Pisum sativum: tetramer (4 * 34500, SDS-PAGE) [Jollie 1987]
Molecular weight in Pisum sativum: 34500 Da (4 * 34500, SDS-PAGE) [Jollie 1987]; 135000 Da (gel filtration) [Jollie 1987]
pH optimum in Pisum sativum: 5-5.7 [Jollie 1987]
Renaturation in Pisum sativum: reconstitution [Jollie 1987]

Protein in Oncorhynchus mykiss: studied in [Saleh 2012, McConkey 2013]
Natural substrates and products in Oncorhynchus mykiss: 2 ferricytochrome b5 + NADH -> 2 ferrocytochrome b5 + NAD+ + H+ [Saleh 2012, McConkey 2013]
Cofactors in Oncorhynchus mykiss: NADH (dependent on) [Saleh 2012, McConkey 2013]
Inhibitors (-) in Oncorhynchus mykiss: species-specific sensitivity to methemoglobin induction, in vitro induction of methemoglobin by 1 mM NaNO2, overview [McConkey 2013]
Specific activity in Oncorhynchus mykiss: enzyme activity in erythrocytes of rainbow trout compared to mammalian enzymes, overview [Saleh 2012]
Function in Oncorhynchus mykiss: metabolism (the quantity of methemoglobin is kept in balance by an efficient redox system within erythrocytes involving the enzyme, overview) [Saleh 2012]; physiological function (methemoglobin in rainbow trout erythrocytes can be reduced by NADH-dependent cytochrome b5 reductase, i.e. CB5R, or NADPH-dependent methemoglobin reductase. The nucleated red blood cells of rainbow trout use membrane-bound CB5R to reduce methemoglobin) [Saleh 2012]
Localisation in Oncorhynchus mykiss: membrane (bound) [Saleh 2012]; membrane [McConkey 2013]
Source tissue in Oncorhynchus mykiss: erythrocyte (nucleated) [Saleh 2012]; erythrocyte [McConkey 2013]
pH optimum in Oncorhynchus mykiss: 8 (assay at) [McConkey 2013]
Temperature optimum in Oncorhynchus mykiss: 30 °C (assay at) [McConkey 2013]
Names used in Oncorhynchus mykiss: cb5r [Saleh 2012, McConkey 2013]; NADH-dependent cytochrome b5 reductase [Saleh 2012, McConkey 2013]

Protein in Brassica napus: turnip [Lee 1998]
Substrates and products in Brassica napus: 2 ferricytochrome b5 + NADH -> 2 ferrocytochrome b5 + NAD+ + H+ (artificial acceptor: ferricyanide, high reactivity with NADPH as electron donor) [Lee 1998]; NADH + ferricyanide <=> NAD+ + H+ + ferrocyanide [Lee 1998]; NADPH + ferricyanide <=> NADP+ + H+ + ferrocyanide [Lee 1998]
Cofactors in Brassica napus: NADPH [Lee 1998]
KM in Brassica napus: 3.32 mM for NADH [Lee 1998]; 4.35 mM for ferricyanide [Lee 1998]; 7.69 mM for NADPH [Lee 1998]
Specific activity in Brassica napus: 41.25 units, 1 unit is defined as the amount of enzyme changing 0.001 of DELTAAbsorbance/min [Lee 1998]
Localisation in Brassica napus: membrane [Lee 1998]; mitochondrion [Lee 1998]
Subunits in Brassica napus: x * 35000, SDS-PAGE [Lee 1998]
Molecular weight in Brassica napus: 35000 Da (x * 35000, SDS-PAGE) [Lee 1998]
Purification in Brassica napus: DEAE-cellulose, DEAE-Sephadex, hydroxyapatite [Lee 1998]

Protein in Ovis aries: akkaraman sheep [Arinc 1999]
Substrates and products in Ovis aries: 2 ferricytochrome b5 + NADH -> 2 ferrocytochrome b5 + NAD+ + H+ (artificial acceptor: ferricyanide) [Arinc 1999]; 2 ferricytochrome c + NADH -> 2 ferrocytochrome c + NAD+ + H+ (increases in the presence of cytochrome b5) [Arinc 1999]; NADH + ferricyanide <=> NAD+ + H+ + ferrocyanide [Arinc 1999]; NADH + ferricytochrome b5 <=> NAD+ + H+ + ferrocytochrome b5 [Arinc 1999]
KM in Ovis aries: 0.000088 mM for ferricytochrome b5 [Arinc 1999]; 0.024 mM for ferricytochrome b5 [Arinc 1999]
Specific activity in Ovis aries: 670 µmol/min/mg [Arinc 1999]
Localisation in Ovis aries: endoplasmic reticulum [Arinc 1999]
Source tissue in Ovis aries: liver [Arinc 1999]
Subunits in Ovis aries: x * 34000, SDS-PAGE [Arinc 1999]
Molecular weight in Ovis aries: 34000 Da (x * 34000, SDS-PAGE) [Arinc 1999]
pH optimum in Ovis aries: 6.8-7.5 [Arinc 1999]
Purification in Ovis aries: DEAE-cellulose, 5'-ADP-agarose affinity chromatography [Arinc 1999]

Protein in Salmo salar / Salvelinus fontinalis: studied in [McConkey 2013]
Natural substrates and products in Salmo salar / Salvelinus fontinalis: 2 ferricytochrome b5 + NADH -> 2 ferrocytochrome b5 + NAD+ + H+ [McConkey 2013]
Cofactors in Salmo salar / Salvelinus fontinalis: NADH (dependent on) [McConkey 2013]
Inhibitors (-) in Salmo salar / Salvelinus fontinalis: species-specific sensitivity to methemoglobin induction, in vitro induction of methemoglobin by 1 mM NaNO2, overview [McConkey 2013]
Localisation in Salmo salar / Salvelinus fontinalis: membrane [McConkey 2013]
Source tissue in Salmo salar / Salvelinus fontinalis: erythrocyte [McConkey 2013]
pH optimum in Salmo salar / Salvelinus fontinalis: 8 (assay at) [McConkey 2013]
Temperature optimum in Salmo salar / Salvelinus fontinalis: 30 °C (assay at) [McConkey 2013]
Names used in Salmo salar / Salvelinus fontinalis: cb5r [McConkey 2013]; NADH-dependent cytochrome b5 reductase [McConkey 2013]

Protein in Solanum tuberosum: potato [Galle 1986, Kader 1977]
Natural substrates and products in Solanum tuberosum: 2 ferricytochrome b5 + NADH -> 2 ferrocytochrome b5 + NAD+ + H+ (involved in desaturation of fatty acids) [Kader 1977]
Cofactors in Solanum tuberosum: NADH [Galle 1986, Kader 1977]
Specific activity in Solanum tuberosum: 628 µmol/min/mg (purified on Mono Q, ferricyanide reduction) [Galle 1986]
Localisation in Solanum tuberosum: endoplasmic reticulum [Galle 1986]
Source tissue in Solanum tuberosum: tuber [Galle 1986]
Molecular weight in Solanum tuberosum: 44000 Da (gel filtration) [Galle 1986]
Stability in Solanum tuberosum: application of HPLC during purification causes inactivation [Galle 1986]
Purification in Solanum tuberosum: DEAE-trisacryl, Blue ultrogel, Mono Q [Galle 1986]

Protein in Tetrahymena pyriformis: studied in [Fukushima 1982]
Natural substrates and products in Tetrahymena pyriformis: 2 ferricytochrome b5 + NADH -> 2 ferrocytochrome b5 + NAD+ + H+ (membrane bound form of somatic cells: essential for lipid metabolism) [Fukushima 1982]
Cofactors in Tetrahymena pyriformis: NADH [Fukushima 1982]
Localisation in Tetrahymena pyriformis: endoplasmic reticulum [Fukushima 1982]
Subunits in Tetrahymena pyriformis: x * 22000, SDS-PAGE [Fukushima 1982]
Molecular weight in Tetrahymena pyriformis: 22000 Da (x * 22000, SDS-PAGE) [Fukushima 1982]
Storage in Tetrahymena pyriformis: -90°C, oxidized state, 1 month [Fukushima 1982]

Protein in Vernicia fordii: CBR1A (Q5PY86) [Shockey 2005]
Natural substrates and products in Vernicia fordii: role of enzyme in fatty acid desaturation and conjugation [Shockey 2005]
Cofactors in Vernicia fordii: NADH (strict specificity for NADH) [Shockey 2005]
Localisation in Vernicia fordii: endoplasmic reticulum [Shockey 2005]
Source tissue in Vernicia fordii: seed (developing seed) [Shockey 2005]
Names used in Vernicia fordii: CBR1A [Shockey 2005]; CBR1B [Shockey 2005]

Protein in Equus caballus / Felis sp.: studied in [Saleh 2012]
Natural substrates and products in Equus caballus / Felis sp.: 2 ferricytochrome b5 + NADH -> 2 ferrocytochrome b5 + NAD+ + H+ [Saleh 2012]
Cofactors in Equus caballus / Felis sp.: NADH (dependent on) [Saleh 2012]
Specific activity in Equus caballus / Felis sp.: enzyme activity in erythrocytes of mammalian enzymes and rainbow trout, overview [Saleh 2012]
Source tissue in Equus caballus / Felis sp.: erythrocyte [Saleh 2012]
Names used in Equus caballus / Felis sp.: cb5r [Saleh 2012]; NADH-dependent cytochrome b5 reductase [Saleh 2012]

Protein in Caenorhabditis elegans: studied in [Zhang 2016]
Natural substrates and products in Caenorhabditis elegans: NADH + ferricytochrome b5 -> NAD+ + H+ + ferrocytochrome b5 [Zhang 2016]
Cofactors in Caenorhabditis elegans: FAD [Zhang 2016]; NAD+ [Zhang 2016]
Function in Caenorhabditis elegans: malfunction (the enzyme is required for desaturation to biosynthesize polyunsaturated fatty acids) [Zhang 2016]
Names used in Caenorhabditis elegans: HPO-19 [Zhang 2016]; T05H4.4 [Zhang 2016]

Protein in Phaffia rhodozyma: studied in [Gutierrez 2015]
Natural substrates and products in Phaffia rhodozyma: NADH + ferricytochrome b5 -> NAD+ + H+ + ferrocytochrome b5 [Gutierrez 2015]
Function in Phaffia rhodozyma: metabolism (the enzyme participates as an alternative electron donor pathway for P450 enzymes involved in ergosterol biosynthesis) [Gutierrez 2015]
Localisation in Phaffia rhodozyma: endoplasmic reticulum [Gutierrez 2015]; microsome [Gutierrez 2015]; mitochondrion [Gutierrez 2015]
Names used in Phaffia rhodozyma: CBR [Gutierrez 2015]

Protein in Gossypium hirsutum: L. cv. Ogosta [Brankova 2007]
Localisation in Gossypium hirsutum: microsome [Brankova 2007]
Source tissue in Gossypium hirsutum: leaf (NaCl application results in a significant increase in the activity) [Brankova 2007]
Names used in Gossypium hirsutum: B5R [Brankova 2007]; NADH:ferricytochrome b5 oxidoreductase [Brankova 2007]

Protein in Phaseolus vulgaris: L. cv Dobrujanski 7 [Brankova 2007]
Localisation in Phaseolus vulgaris: microsome [Brankova 2007]
Source tissue in Phaseolus vulgaris: leaf (NaCl application results in a significant increase in the activity) [Brankova 2007]
Names used in Phaseolus vulgaris: B5R [Brankova 2007]; NADH:ferricytochrome b5 oxidoreductase [Brankova 2007]

Protein in Zymoseptoria tritici: MYCGRDRAFT_69942 (F9X691) [Derbyshire 2015]
Natural substrates and products in Zymoseptoria tritici: NADH + ferricytochrome b5 -> NAD+ + H+ + ferrocytochrome b5 [Derbyshire 2015]
Function in Zymoseptoria tritici: metabolism (the enzyme is involved in fatty acid, sphingolipid and sterol metabolism) [Derbyshire 2015]
Localisation in Zymoseptoria tritici: microsome [Derbyshire 2015]
Names used in Zymoseptoria tritici: CBR1 [Derbyshire 2015]

Protein in Drosophila melanogaster: studied in [Martin-Montalvo 2016]
Natural substrates and products in Drosophila melanogaster: NADH + ferricytochrome b5 -> NAD+ + H+ + ferrocytochrome b5 [Martin-Montalvo 2016]
Function in Drosophila melanogaster: physiological function (enzyme overexpression extends lifespan, survival and improves lipid metabolism in Drosophila melanogaster) [Martin-Montalvo 2016]
Cloning in Drosophila melanogaster: expressed in Mus musculus [Martin-Montalvo 2016]
Names used in Drosophila melanogaster: CyB5R [Martin-Montalvo 2016]

Protein in Danio rerio: cyb5r3 (Q6NYE6) [Amdahl 2019]
Substrates and products in Danio rerio: ferricytochrome b5 + cytoglobin 1 -> ferrocytochrome b5 + ? [Amdahl 2019]; ferricytochrome b5 + cytoglobin 2 -> ferrocytochrome b5 + ? [Amdahl 2019]; ferricytochrome b5 + globin x -> ferrocytochrome b5 + ? [Amdahl 2019]
Function in Danio rerio: metabolism (the zebrafish cytochrome b5 reductase reduces zebrafish heme proteins cytoglobin 1 and 2 in presence of the two zebrafish cytochrome b5 isoforms. The reducing system also supports reduction of globin X, a conserved globin in fish and amphibians. The P50 for oxygen is 0.5 Torr for cytoglobin 1 and 4.4 Torr for cytoglobin 2 at 25°C) [Amdahl 2019]

Protein in Ulva prolifera: A0A286R227 (cf. EC 1.7.1.1) [You 2018]
Substrates and products in Ulva prolifera: 2 ferricyanide + NADH + H+ -> 2 ferrocyanide + NAD+ [You 2018]
Cofactors in Ulva prolifera: FAD (the FAD cofactor is located in the cleft between the N-terminal FAD-binding domain and the C-terminal NADH-binding domain. The cofactor is located in the cleft between the two domains and interacts primarily with the FAD-binding domain) [You 2018]
Crystal structure in Ulva prolifera: structure of the cytochrome b5 reductase domain. The N-terminal FAD-binding domain primarily consists of six antiparallel beta-strands, a C-terminal NADH-binding domain forming a Rossmann fold, and a three beta-stranded linker region connecting these two domains. The FAD cofactor is located in the cleft between the two domains and interacts primarily with the FAD-binding domain [You 2018]

Protein in Mucor racemosus PTCC 5305: A8WEG5 [Setayesh 2009]
Substrates and products in Mucor racemosus PTCC 5305: 2 ferricyanide + NADH -> 2 ferrocyanide + NAD+ + H+ [Setayesh 2009]

Protein in Zymoseptoria tritici CBS 115943: MYCGRDRAFT_69942 (F9X691) [Derbyshire 2015]
Natural substrates and products in Zymoseptoria tritici CBS 115943: NADH + ferricytochrome b5 -> NAD+ + H+ + ferrocytochrome b5 [Derbyshire 2015]

Protein in Phaffia rhodozyma ATCC 96594: studied in [Gutierrez 2015]
Natural substrates and products in Phaffia rhodozyma ATCC 96594: NADH + ferricytochrome b5 -> NAD+ + H+ + ferrocytochrome b5 [Gutierrez 2015]

References:
[Jollie 1987] Jollie, D.R.; Sligar, S.G.; Schuler, M. Purification and characterization of microsomal cytochrome b5 and NADH cytochrome b5 reductase from Pisum sativum (1987), Plant Physiol., 85, 457-462.
[Galle 1986] Galle, A.M.; Kader, J.C. High performance liquid chromatography of plant membrane proteins. NADH-cytochrome b5 reductase as a model (1986), J. Chromatogr., 366, 422-426.
[Fukushima 1982] Fukushima, H.; Umeki, S.; Watanabe, T.; Nozawa, Y. Purification and partial characterization of cytochrome b5 from Tetrahymena pyriformis (1982), Biochem. Biophys. Res. Commun., 105, 502-508.
[Kader 1977] Kader, J.C. Cyanide sensitivity and induction of the microsomal oleoyl-CoA desaturase of potato tuber (1977), Biochim. Biophys. Acta, 486, 429-436.
[Lee 1998] Lee, J.Y.; Kim, Y.H.; Lee, S.J. Purification and comparison of NADH-cytochrome b5 reductase from mitochondrial outer membrane of bovine heart and turnip (1998), Bull. Chem. Soc. Kor., 19, 160-164.
[Arinc 1999] Arinc, E.; Cakir, D. Simultaneous purification and characterization of cytochrome b5 reductase and cytochrome b5 from sheep liver (1999), Int. J. Biochem. Cell Biol., 31, 345-362.
[Roma 2006] Roma, G.W.; Crowley, L.J.; Barber, M.J. Expression and characterization of a functional canine variant of cytochrome b5 reductase (2006), Arch. Biochem. Biophys., 452, 69-82.
[Shockey 2005] Shockey, J.M.; Dhanoa, P.K.; Dupuy, T.; Chapital, D.C.; Mullen, R.T.; Dyer, J.M. Cloning, functional analysis, and subcellular localization of two isoforms of NADH:cytochrome b5 reductase from developing seeds of tung (Vernicia fordii) (2005), Plant Sci., 169, 375-385.
[Kim 2007] Kim, S.; Suga, M.; Ogasahara, K.; Ikegami, T.; Minami, Y.; Yubisui, T.; Tsukihara, T. Structure of Physarum polycephalum cytochrome b5 reductase at 1.56 A resolution (2007), Acta Crystallogr. Sect. F, F63, 274-279.
[Ikegami 2007] Ikegami, T.; Kameyama, E.; Yamamoto, S.Y.; Minami, Y.; Yubisui, T. Structure and properties of the recombinant NADH-cytochrome b5 reductase of Physarum polycephalum (2007), Biosci. Biotechnol. Biochem., 71, 783-790.
[Brankova 2007] Brankova, L.; Ivanov, S.; Alexieva, V. The induction of microsomal NADPH:cytochrome P450 and NADH:cytochrome b5 reductases by long-term salt treatment of cotton (Gossypium hirsutum L.) and bean (Phaseolus vulgaris L.) plants (2007), Plant Physiol. Biochem., 45, 691-695.
[Setayesh 2009] Setayesh, N.; Sepehrizadeh, Z.; Jaberi, E.; Yazdi, M.T. Cloning, molecular characterization and expression of a cDNA encoding a functional NADH-cytochrome b5 reductase from Mucor racemosus PTCC 5305 in E. coli (2009), Biol. Res., 42, 137-146.
[Mirzaei 2010] Mirzaei, S.A.; Yazdi, M.T.; Sepehrizadeh, Z. Secretory expression and purification of a soluble NADH cytochrome b5 reductase enzyme from Mucor racemosus in Pichia pastoris based on codon usage adaptation (2010), Biotechnol. Lett., 32, 1705-1711.
[Saleh 2012] Saleh, M.C.; McConkey, S. NADH-dependent cytochrome b5 reductase and NADPH methemoglobin reductase activity in the erythrocytes of Oncorhynchus mykiss (2012), Fish Physiol. Biochem., 38, 1807-1813.
[McConkey 2013] McConkey, S.; Saunders, J.; Speare, D.J. Comparison of NADH-dependent cytochrome b5 reductase activity and in vitro methemoglobin induction by sodium nitrite in Oncorhynchus mykiss, Salmo salar, and Salvelinus fontinalis (2013), Fish Physiol. Biochem., 39, 713-719.
[Wayne 2013] Wayne, L.L.; Wallis, J.G.; Kumar, R.; Markham, J.E.; Browse, J. Cytochrome b5 reductase encoded by CBR1 is essential for a functional male gametophyte in Arabidopsis (2013), Plant Cell, 25, 3052-3066.
[Zhang 2016] Zhang, Y.; Wang, H.; Zhang, J.; Hu, Y.; Zhang, L.; Wu, X.; Su, X.; Li, T.; Zou, X.; Liang, B. The cytochrome b5 reductase HPO-19 is required for biosynthesis of polyunsaturated fatty acids in Caenorhabditis elegans (2016), Biochim. Biophys. Acta, 1861, 310-319 .
[Maeda 2015] Maeda, S.; Kobori, H.; Tanigawa, M.; Sato, K.; Yubisui, T.; Hori, H.; Nagata, Y. Methemoglobin reduction by NADH-cytochrome b(5) reductase in Propsilocerus akamusi larvae (2015), Comp. Biochem. Physiol. B, 185, 54-61 .
[Elahian 2014] Elahian, F.; Sepehrizadeh, Z.; Moghimi, B.; Mirzaei, S. Human cytochrome b5 reductase Structure, function, and potential applications (2014), Crit. Rev. Biotechnol., 34, 134-143 .
[Derbyshire 2015] Derbyshire, M.C.; Michaelson, L.; Parker, J.; Kelly, S.; Thacker, U.; Powers, S.J.; Bailey, A.; Hammond-Kosack, K.; Courbot, M.; Rudd, J. Analysis of cytochrome b5 reductase-mediated metabolism in the phytopathogenic fungus Zymoseptoria tritici reveals novel functionalities implicated in virulence (2015), Fungal Genet. Biol., 82, 69-84 .
[Martin-Montalvo 2016] Martin-Montalvo, A.; Sun, Y.; Diaz-Ruiz, A.; Ali, A.; Gutierrez, V.; Palacios, H.H.; Curtis, J.; Siendones, E.; Ariza, J.; Abulwerdi, G.A.; Sun, X.; Wang, A.X.; Pearson, K.J.; Fishbein, K.W.; Spencer, R.G.; Wang, M.; Han, X.; Scheibye-Knudsen, M.; Baur, J.A.; Shertzer, H.G.; Navas, P.; Villalba, J.M.; Zou, S. Cytochrome b5 reductase and the control of lipid metabolism and healthspan (2016), NPJ Aging Mechan. Dis., 2, 16006 .
[Gutierrez 2015] Gutierrez, M.S.; Rojas, M.C.; Sepulveda, D.; Baeza, M.; Cifuentes, V.; Alcaino, J. Molecular characterization and functional analysis of cytochrome b5 reductase (CBR) encoding genes from the carotenogenic yeast Xanthophyllomyces dendrorhous (2015), PLoS ONE, 10, e0140424 .
[Amdahl 2019] Amdahl, M.B.; Petersen, E.E.; Bocian, K.; Kaliszuk, S.J.; DeMartino, A.W.; Tiwari, S.; Sparacino-Watkins, C.E.; Corti, P.; Rose, J.J.; Gladwin, M.T.; Fago, A.; Tejero, J. The zebrafish cytochrome b5/cytochrome b5 reductase/NADH system efficiently reduces cytoglobins 1 and 2 conserved activity of cytochrome b5/cytochrome b5 reductases during vertebrate evolution (2019), Biochemistry, 58, 3212-3223 .
[You 2018] You, C.; Liu, C.; Li, Y.; Jiang, P.; Ma, Q. Structural and enzymatic analysis of the cytochrome b5 reductase domain of Ulva prolifera nitrate reductase (2018), Int. J. Biol. Macromol., 111, 1175-1182 .